MNXR107182: acetyl-CoA:N-acetylneuraminate 4-O-acetyltransferase

Reaction: acetyl-CoA + N-acetylneuraminate = N-acetyl-4-O-acetylneuraminate + CoA
Mass and charge balanced.
EC numbers: 2.3.1.44 (N-acetylneuraminate 4-O-acetyltransferase)

The same reaction in each source database:
- KEGG R01806 (acetyl-CoA:N-acetylneuraminate 4-O-acetyltransferase): Acetyl-CoA + N-Acetylneuraminate <=> CoA + N-Acetyl-4-O-acetylneuraminate
- MetaCyc 2.3.1.44-RXN: N-acetylneuraminate + acetyl-CoA => N-acetyl-4-O-acetylneuraminate + coenzyme A
- Rhea 18305: N-acetylneuraminate + acetyl-CoA = N-acetyl-4-O-acetylneuraminate + CoA
- ModelSEED rxn01318 (Acetyl-CoA:N-acetylneuraminate 4-O-acetyltransferase; N-acetylneuraminate 4-O-acetyltransferase; R01806; acetyl-CoA:N-acetylneuraminate 4-O-acetyltransferase; sialate O-acetyltransferase): Acetyl-CoA + Neu5Ac = CoA + N-Acetyl-4-O-acetylneuraminate
- ModelSEED rxn17474 (N-acetylneuraminate 4-O-acetyltransferase; 2.3.1.44-RXN.c; Acetyl-CoA:N-acetylneuraminate 4-O-acetyltransferase; acetyl-CoA:N-acetylneuraminate 4-O-acetyltransferase; sialate O-acetyltransferase): Acetyl-CoA + Neu5Ac = CoA + N-Acetyl-4-O-acetylneuraminate
